N(6)-(pyridoxal phosphate)-L-lysine residue (cpd38488) in ModelSEED biochemistry

formula C14H19N3O6PR2, charge -1; SMILES *[NH2+][C@@H](CCCC/N=C/c1c(COP(=O)([O-])[O-])cnc(C)c1O)C(*)=O

Synonyms: a [protein]-(PLP-imine)-L-lysine; an [HMP-P synthase]-(PLP-imine)-L-lysine

MetaCyc Enzyme-PLP-Lys, THI5-Lys-PLP; ChEBI 143915

Formed in:
- Pyridoxal phosphate + Protein-L-lysine <=> H2O + H+ + N(6)-(pyridoxal phosphate)-L-lysine residue (rxn58926)
- Pyridoxal phosphate + BCCP-monomers <=> H2O + H+ + N(6)-(pyridoxal phosphate)-L-lysine residue (rxn59083)
Consumed in:
- Cycloserine + N(6)-(pyridoxal phosphate)-L-lysine residue <=> Protein-L-lysine + PLP-D-cycloserine aldimine (rxn60031)
- 4 H2O + 2 Fe+3 + Protein-Histidines + N(6)-(pyridoxal phosphate)-L-lysine residue <=> 3 H+ + 3-Oxopropanoate + 4-Amino-5-phosphomethyl-2-methylpyrimidine + 2 Fe+2 + BCCP-monomers + (2S)-2-amino-5-hydroxy-4-oxopentanoate residue (rxn60435)